# LSM8
Organism: Homo sapiens
Identifier: O95777
Protein name: U6 snRNA-associated Sm-like protein LSm8

Regulation collected from pathway and interaction resources:
Binding partners, no direction known: LSM2 [HINT, IntAct, Lit-BM-17; PMID 11920408, 19628699, 26912367, 28781166, 30315277, 30975767, 33243851, 38658629, 38778104, 14667819, 15231747, 22365833]; LSM3 [HINT, IntAct, Lit-BM-17; PMID 11920408, 30975767, 33961781, 38778104, 15231747, 21988832, 22365833]; LSM4 [HINT, IntAct, Lit-BM-17; PMID 26912367, 28781166, 30315277, 30975767, 33243851, 33961781, 38658629, 38778104, 15231747, 11920408]; LSM6 [HINT, IntAct; PMID 11920408, 33961781, 15231747]

Intercellular roles and location: intracellular